Braf: innate immunity interactions
Curated in InnateDB. Organism: Mus musculus.

Complex of 3 interactors (physical association). anti bait coimmunoprecipitation, brain, PMID 17174095
Eed interacts with Braf (physical association). coimmunoprecipitation, stem cell, embryo, PMID 24457600; affinity chromatography technology, PMID 24457600
HRAS physically interacts with Braf (physical interaction). affinity chromatography technology, PMID 7706312